superpathway of formononetin derivative biosynthesis

Source: MetaCyc pathway diagram

Processes:
1. UDP-α-D-glucose + formononetin => H+ + UDP + ononin
   catalysed by: isoflavone-7-O-glucosyltransferase
2. malonyl-CoA + ononin => coenzyme A + formononetin-7-O-glucoside-6''-malonate
   catalysed by: isoflavone-7-O-glucoside-6''-O-malonyltranferase
3. formononetin-7-O-glucoside-6''-malonate + H2O => H+ + ononin + malonate
   catalysed by: isoflavone-7-O-glucoside-6''-O-malonate malonyltransferase (needs or is activated by succinate, D-threo-isocitrate, malonate, citrate) (inhibited by Hg2+, p-hydroxymercuribenzoate)
4. H2O + ononin => D-glucopyranose + formononetin
   catalysed by: isoflavone-7-O-glucoside β-glucosidase; isoflavone-7-O-glucoside β-glucosidase (inhibited by Hg2+)
5. formononetin + H+ + O2 + NADPH => NADP+ + calycosin + H2O
   catalysed by: isoflavone 3'-hydroxylase; isoflavone 3'-hydroxylase [nuclear envelope lumen]; isoflavone 3'-hydroxylase (inhibited by BAS 110, tetcyclacis, juglone)
6. NADPH + O2 + calycosin + H+ => pseudobaptigenin + 2 H2O + NADP+
   catalysed by: CYP(X) (inhibited by plumbagin, juglone, ketoconazole)
7. NADPH + pseudobaptigenin + H+ + O2 => H2O + 2'-hydroxypseudobaptigenin + NADP+
   catalysed by: isoflavone 2'-hydroxylase; isoflavone 2'-hydroxylase [nuclear envelope lumen]
8. NADPH + 2'-hydroxypseudobaptigenin + H+ => NADP+ + (3R)-sophorol
   catalysed by: isoflavone reductase
9. H+ + (3R)-sophorol + NADPH => (3R,4R)-3-(6-hydroxy-1,3-benzodioxol-5-yl)-3,4-dihydro-2H-chromene-4,7-diol + NADP+
   catalysed by: pterocarpan synthase; (-)-sophorol reductase
10. (3R,4R)-3-(6-hydroxy-1,3-benzodioxol-5-yl)-3,4-dihydro-2H-chromene-4,7-diol => (-)-maackiain + H2O
   catalysed by: cis-(-)-7,2'-dihydroxy-4',5'-methylenedioxyisoflavanol dehydratase
11. H+ + formononetin + NADPH + O2 => 2-hydroxyformononetin + H2O + NADP+
   catalysed by: isoflavone 2'-hydroxylase; isoflavone 2'-hydroxylase [nuclear envelope lumen]
12. NADPH + 2-hydroxyformononetin + H+ => (3R)-vestitone + NADP+
   catalysed by: isoflavone reductase
13. (3R)-vestitone + H+ + NADPH => (3R,4R)-7,2'-dihydroxy-4'-methoxyisoflavanol + NADP+
   catalysed by: pterocarpan synthase; vestitone reductase (inhibited by (3R)-vestitone)
14. (3R,4R)-7,2'-dihydroxy-4'-methoxyisoflavanol => H2O + (-)-medicarpin
   catalysed by: pterocarpan synthase; 7,2'-dihydroxy-4'-methoxy-isoflavanol dehydratase

Identifier: PWY-5717
